# O-Oxalylhomoserine
KEGG compound C08294
Also called: O-Oxalyl-L-homoserine

## Properties
Formula: C6H9NO6
Exact mass: 191.0430
Mol weight: 191.14

## Cross-references
CAS: 4096-48-4
PubChem: 10492
KNApSAcK: C00001385
NIKKAJI: J780.373G
